Reaction: Periplasmic O antigen group O:39 polysaccharide with a very long chain length (100 repeat units) (MNXM1092327) + 99 undecaprenyl diphosphate (MNXM1364680) = 100 Periplasmic O antigen group O:39 repeat unit on undecaprenyl diphosphate carrier (MNXM1094359)
Not balanced or not checked.
Compounds:
- Periplasmic O antigen group O:39 polysaccharide with a very long chain length (100 repeat units) (MNXM1092327; biggM:OA39_VL)
- undecaprenyl diphosphate (MNXM1364680; chebi:53042), C55H92O7P2, charge 0, SMILES CC(C)=CCCC(C)=CCCC(C)=CCCC(C)=CCCC(C)=CCCC(C)=CCCC(C)=CCCC(C)=CCCC(C)=CCCC(C)=CCCC(C)=CCOP(=O)(O)OP(=O)(O)O
- Periplasmic O antigen group O:39 repeat unit on undecaprenyl diphosphate carrier (MNXM1094359; biggM:udcdpgalnac_a1_3_fuc_a1_3_man_a1_3_quinac)

The same reaction in each source database:
- BiGG: 99 Undecaprenyl diphosphate + Periplasmic O antigen group O:39 polysaccharide with a very long chain length (100 repeat units) = 100 Periplasmic O antigen group O:39 repeat unit on undecaprenyl diphosphate carrier

Names: O-antigen group O:39 polymerase yielding a very long O antigen chain length (100 repeat units)

Source identifiers: BiGG OA39PVL
MetaNetX MNXR159924
